A KEGG ortholog group

This ortholog is succinate dehydrogenase assembly factor 4, mitochondrial.
KEGG ortholog K28476
Symbol: SDHAF4

## Genes in model organisms
* Homo sapiens (human): SDHAF4
* Drosophila melanogaster (fruit fly): CG15283, Sirup
* Arabidopsis thaliana (thale cress): AT5G67490
* Oryza sativa japonica (Japanese rice): 4340186
